Complex: Prefoldin co-chaperone complex
Organism: Saccharomyces cerevisiae S288C
Complex Portal accession: CPX-1671
Also called: GIMC complex; Genes involved in microtubule biogenesis complex; Gim complex; GimC; PFD1:PFD2:PFD3:PFD4:PFD5:PFD6
Assembly: Heterohexamer

Hexameric molecular chaperone complex which interacts with nascent polypeptide chains, binds specifically to cytosolic chaperonin and transfers target proteins to it. Specifically promotes the formation of properly folded and functional alpha- and gamma-tubulin

Gene Ontology: tubulin binding (GO:0015631); prefoldin complex (GO:0016272); protein folding (GO:0006457); unfolded protein binding (GO:0051082)

Components:
1. GIM4 (Prefoldin subunit 2, UniProt P40005), 1 copy
2. PFD1 (Prefoldin subunit 1, UniProt P46988), 1 copy
3. PAC10 (Prefoldin subunit 3, UniProt P48363), 1 copy
4. YKE2 (Prefoldin subunit 6, UniProt P52553), 1 copy
5. GIM3 (Prefoldin subunit 4, UniProt P53900), 1 copy
6. GIM5 (Prefoldin subunit 5, UniProt Q04493), 1 copy

Evidence: physical interaction evidence used in manual assertion (ECO:0000353); intact:EBI-2342430